Ortholog: DNA polymerase V
KEGG ortholog K03502
Symbol: umuC

## Functional classification
* KEGG Orthology (KO) > Brite Hierarchies > Protein families: genetic information processing > DNA repair and recombination proteins
* DNA repair and recombination proteins > Prokaryotic type > TLS (translesion DNA synthesis) factors > Y-family DNA polymerases
* DNA polymerases [br01612.html] > DNA polymerases in prokaryotes, eukaryotes and viruses

## Genes in model organisms
* Escherichia coli K-12 MG1655: umuC
* Synechocystis sp. PCC 6803: sll5122

## Cross-references
* COG: COG0389

## References
* Jiang Q et al. The active form of DNA polymerase V is UmuD'(2)C-RecA-ATP. Nature 460:359-63 (2009) doi:10.1038/nature08178
